One subsystem of OptFlux repository model iAK692, a genome-scale metabolic model of an organism that the file does not name: 2 reactions and 2 genes.

reaction | equation | compartment | EC | gene rule | PMID
SP0577 | 5-oxoproline + 2 H2O + ATP => L-glutamate + phosphate + ADP + 2 H+ | cytosol | 3.5.2.9 | SPLC1_S100600 | -
SP0578 | R-S-glutathione + H2O => Cys-Gly + L-glutamate | cytosol | 2.3.2.2 | SPLC1_S501050 | - Closed in the default model.

Genes: SPLC1_S100600, SPLC1_S501050

Subsystem: Glutathione metabolism